Cytochrome b-c1 complex subunit 1, mitochondrial (UQCRC1, UniProt P31930)

Organism: Homo sapiens

Function:
This is a component of the ubiquinol-cytochrome c reductase complex (complex III or cytochrome b-c1 complex), which is part of the mitochondrial respiratory chain. This protein may mediate formation of the complex between cytochromes c and c1

Transport:
Ubiquinol-8 [Mitochondrial Inner Membrane] + Hydrogen Ion [Mitochondrial Matrix] + Cytochrome c [Mitochondrial Matrix] => Coenzyme Q10 [Mitochondrial Inner Membrane] + Hydrogen Ion [Mitochondrial Intermembrane Space] + Cytochrome c [Mitochondrial Matrix]; enzyme in Mitochondrial Inner Membrane